Target: RNF220
Organism: Homo sapiens
Identifier: Q5VTB9
Protein name: E3 ubiquitin-protein ligase RNF220

Regulation collected from pathway and interaction resources:
BIRC6+RPS27A complex activates RNF220 [SIGNOR; PMID 34199813]
BIRC6+UBA52 complex activates RNF220 [SIGNOR; PMID 34199813]
BIRC6+UBB complex activates RNF220 [SIGNOR; PMID 34199813]
BIRC6+UBC complex activates RNF220 [SIGNOR; PMID 34199813]
RPS27A+UBE2A complex activates RNF220 [SIGNOR; PMID 34199813]
RPS27A+UBE2B complex activates RNF220 [SIGNOR; PMID 34199813]
RPS27A+UBE2C complex activates RNF220 [SIGNOR; PMID 34199813]
RPS27A+UBE2D1 complex activates RNF220 [SIGNOR; PMID 34199813]
RPS27A+UBE2D2 complex activates RNF220 [SIGNOR; PMID 34199813]
RPS27A+UBE2D3 complex activates RNF220 [SIGNOR; PMID 34199813]
RPS27A+UBE2D4 complex activates RNF220 [SIGNOR; PMID 34199813]
RPS27A+UBE2E1 complex activates RNF220 [SIGNOR; PMID 34199813]
RPS27A+UBE2E2 complex activates RNF220 [SIGNOR; PMID 34199813]
RPS27A+UBE2E3 complex activates RNF220 [SIGNOR; PMID 34199813]
RPS27A+UBE2G1 complex activates RNF220 [SIGNOR; PMID 34199813]
RPS27A+UBE2G2 complex activates RNF220 [SIGNOR; PMID 34199813]
RPS27A+UBE2H complex activates RNF220 [SIGNOR; PMID 34199813]
RPS27A+UBE2I complex activates RNF220 [SIGNOR; PMID 34199813]
RPS27A+UBE2J1 complex activates RNF220 [SIGNOR; PMID 34199813]
RPS27A+UBE2J2 complex activates RNF220 [SIGNOR; PMID 34199813]
RPS27A+UBE2K complex activates RNF220 [SIGNOR; PMID 34199813]
RPS27A+UBE2L3 complex activates RNF220 [SIGNOR; PMID 34199813]
RPS27A+UBE2L5 complex activates RNF220 [SIGNOR; PMID 34199813]
RPS27A+UBE2L6 complex activates RNF220 [SIGNOR; PMID 34199813]
RPS27A+UBE2M complex activates RNF220 [SIGNOR; PMID 34199813]
RPS27A+UBE2N complex activates RNF220 [SIGNOR; PMID 34199813]
RPS27A+UBE2NL complex activates RNF220 [SIGNOR; PMID 34199813]
RPS27A+UBE2Q1 complex activates RNF220 [SIGNOR; PMID 34199813]
RPS27A+UBE2Q2 complex activates RNF220 [SIGNOR; PMID 34199813]
RPS27A+UBE2R2 complex activates RNF220 [SIGNOR; PMID 34199813]
RPS27A+UBE2S complex activates RNF220 [SIGNOR; PMID 34199813]
RPS27A+UBE2T complex activates RNF220 [SIGNOR; PMID 34199813]
RPS27A+UBE2U complex activates RNF220 [SIGNOR; PMID 34199813]
RPS27A+UBE2V1 complex activates RNF220 [SIGNOR; PMID 34199813]
RPS27A+UBE2V2 complex activates RNF220 [SIGNOR; PMID 34199813]
RPS27A+UBE2W complex activates RNF220 [SIGNOR; PMID 34199813]
RPS27A+UBE2Z complex activates RNF220 [SIGNOR; PMID 34199813]
UBA52+UBE2A complex activates RNF220 [SIGNOR; PMID 34199813]
UBA52+UBE2B complex activates RNF220 [SIGNOR; PMID 34199813]
UBA52+UBE2C complex activates RNF220 [SIGNOR; PMID 34199813]
UBA52+UBE2D1 complex activates RNF220 [SIGNOR; PMID 34199813]
UBA52+UBE2D2 complex activates RNF220 [SIGNOR; PMID 34199813]
UBA52+UBE2D3 complex activates RNF220 [SIGNOR; PMID 34199813]
UBA52+UBE2D4 complex activates RNF220 [SIGNOR; PMID 34199813]
UBA52+UBE2E1 complex activates RNF220 [SIGNOR; PMID 34199813]
UBA52+UBE2E2 complex activates RNF220 [SIGNOR; PMID 34199813]
UBA52+UBE2E3 complex activates RNF220 [SIGNOR; PMID 34199813]
UBA52+UBE2G1 complex activates RNF220 [SIGNOR; PMID 34199813]
UBA52+UBE2G2 complex activates RNF220 [SIGNOR; PMID 34199813]
UBA52+UBE2H complex activates RNF220 [SIGNOR; PMID 34199813]
UBA52+UBE2I complex activates RNF220 [SIGNOR; PMID 34199813]
UBA52+UBE2J1 complex activates RNF220 [SIGNOR; PMID 34199813]
UBA52+UBE2J2 complex activates RNF220 [SIGNOR; PMID 34199813]
UBA52+UBE2K complex activates RNF220 [SIGNOR; PMID 34199813]
UBA52+UBE2L3 complex activates RNF220 [SIGNOR; PMID 34199813]
UBA52+UBE2L5 complex activates RNF220 [SIGNOR; PMID 34199813]
UBA52+UBE2L6 complex activates RNF220 [SIGNOR; PMID 34199813]
UBA52+UBE2M complex activates RNF220 [SIGNOR; PMID 34199813]
UBA52+UBE2N complex activates RNF220 [SIGNOR; PMID 34199813]
UBA52+UBE2NL complex activates RNF220 [SIGNOR; PMID 34199813]
UBA52+UBE2Q1 complex activates RNF220 [SIGNOR; PMID 34199813]
UBA52+UBE2Q2 complex activates RNF220 [SIGNOR; PMID 34199813]
UBA52+UBE2R2 complex activates RNF220 [SIGNOR; PMID 34199813]
UBA52+UBE2S complex activates RNF220 [SIGNOR; PMID 34199813]
UBA52+UBE2T complex activates RNF220 [SIGNOR; PMID 34199813]
UBA52+UBE2U complex activates RNF220 [SIGNOR; PMID 34199813]
UBA52+UBE2V1 complex activates RNF220 [SIGNOR; PMID 34199813]
UBA52+UBE2V2 complex activates RNF220 [SIGNOR; PMID 34199813]
UBA52+UBE2W complex activates RNF220 [SIGNOR; PMID 34199813]
UBA52+UBE2Z complex activates RNF220 [SIGNOR; PMID 34199813]
UBB+UBE2A complex activates RNF220 [SIGNOR; PMID 34199813]
UBB+UBE2B complex activates RNF220 [SIGNOR; PMID 34199813]
UBB+UBE2C complex activates RNF220 [SIGNOR; PMID 34199813]
UBB+UBE2D1 complex activates RNF220 [SIGNOR; PMID 34199813]
UBB+UBE2D2 complex activates RNF220 [SIGNOR; PMID 34199813]
UBB+UBE2D3 complex activates RNF220 [SIGNOR; PMID 34199813]
UBB+UBE2D4 complex activates RNF220 [SIGNOR; PMID 34199813]
UBB+UBE2E1 complex activates RNF220 [SIGNOR; PMID 34199813]
UBB+UBE2E2 complex activates RNF220 [SIGNOR; PMID 34199813]
UBB+UBE2E3 complex activates RNF220 [SIGNOR; PMID 34199813]
UBB+UBE2G1 complex activates RNF220 [SIGNOR; PMID 34199813]
UBB+UBE2G2 complex activates RNF220 [SIGNOR; PMID 34199813]
UBB+UBE2H complex activates RNF220 [SIGNOR; PMID 34199813]
UBB+UBE2I complex activates RNF220 [SIGNOR; PMID 34199813]
UBB+UBE2J1 complex activates RNF220 [SIGNOR; PMID 34199813]
UBB+UBE2J2 complex activates RNF220 [SIGNOR; PMID 34199813]
UBB+UBE2K complex activates RNF220 [SIGNOR; PMID 34199813]
UBB+UBE2L3 complex activates RNF220 [SIGNOR; PMID 34199813]
UBB+UBE2L5 complex activates RNF220 [SIGNOR; PMID 34199813]
UBB+UBE2L6 complex activates RNF220 [SIGNOR; PMID 34199813]
UBB+UBE2M complex activates RNF220 [SIGNOR; PMID 34199813]
UBB+UBE2N complex activates RNF220 [SIGNOR; PMID 34199813]
UBB+UBE2NL complex activates RNF220 [SIGNOR; PMID 34199813]
UBB+UBE2Q1 complex activates RNF220 [SIGNOR; PMID 34199813]
UBB+UBE2Q2 complex activates RNF220 [SIGNOR; PMID 34199813]
UBB+UBE2R2 complex activates RNF220 [SIGNOR; PMID 34199813]
UBB+UBE2S complex activates RNF220 [SIGNOR; PMID 34199813]
UBB+UBE2T complex activates RNF220 [SIGNOR; PMID 34199813]
UBB+UBE2U complex activates RNF220 [SIGNOR; PMID 34199813]
UBB+UBE2V1 complex activates RNF220 [SIGNOR; PMID 34199813]
UBB+UBE2V2 complex activates RNF220 [SIGNOR; PMID 34199813]
UBB+UBE2W complex activates RNF220 [SIGNOR; PMID 34199813]
UBB+UBE2Z complex activates RNF220 [SIGNOR; PMID 34199813]
UBC+UBE2A complex activates RNF220 [SIGNOR; PMID 34199813]
UBC+UBE2B complex activates RNF220 [SIGNOR; PMID 34199813]
UBC+UBE2C complex activates RNF220 [SIGNOR; PMID 34199813]
UBC+UBE2D1 complex activates RNF220 [SIGNOR; PMID 34199813]
UBC+UBE2D2 complex activates RNF220 [SIGNOR; PMID 34199813]
UBC+UBE2D3 complex activates RNF220 [SIGNOR; PMID 34199813]
UBC+UBE2D4 complex activates RNF220 [SIGNOR; PMID 34199813]
UBC+UBE2E1 complex activates RNF220 [SIGNOR; PMID 34199813]
UBC+UBE2E2 complex activates RNF220 [SIGNOR; PMID 34199813]
UBC+UBE2E3 complex activates RNF220 [SIGNOR; PMID 34199813]
UBC+UBE2G1 complex activates RNF220 [SIGNOR; PMID 34199813]
UBC+UBE2G2 complex activates RNF220 [SIGNOR; PMID 34199813]
UBC+UBE2H complex activates RNF220 [SIGNOR; PMID 34199813]
UBC+UBE2I complex activates RNF220 [SIGNOR; PMID 34199813]
UBC+UBE2J1 complex activates RNF220 [SIGNOR; PMID 34199813]
UBC+UBE2J2 complex activates RNF220 [SIGNOR; PMID 34199813]
UBC+UBE2K complex activates RNF220 [SIGNOR; PMID 34199813]
UBC+UBE2L3 complex activates RNF220 [SIGNOR; PMID 34199813]
UBC+UBE2L5 complex activates RNF220 [SIGNOR; PMID 34199813]
UBC+UBE2L6 complex activates RNF220 [SIGNOR; PMID 34199813]
UBC+UBE2M complex activates RNF220 [SIGNOR; PMID 34199813]
UBC+UBE2N complex activates RNF220 [SIGNOR; PMID 34199813]
UBC+UBE2NL complex activates RNF220 [SIGNOR; PMID 34199813]
UBC+UBE2Q1 complex activates RNF220 [SIGNOR; PMID 34199813]
UBC+UBE2Q2 complex activates RNF220 [SIGNOR; PMID 34199813]
UBC+UBE2R2 complex activates RNF220 [SIGNOR; PMID 34199813]
UBC+UBE2S complex activates RNF220 [SIGNOR; PMID 34199813]
UBC+UBE2T complex activates RNF220 [SIGNOR; PMID 34199813]
UBC+UBE2U complex activates RNF220 [SIGNOR; PMID 34199813]
UBC+UBE2V1 complex activates RNF220 [SIGNOR; PMID 34199813]
UBC+UBE2V2 complex activates RNF220 [SIGNOR; PMID 34199813]
UBC+UBE2W complex activates RNF220 [SIGNOR; PMID 34199813]
UBC+UBE2Z complex activates RNF220 [SIGNOR; PMID 34199813]
AR (Androgen receptor) regulates transcription of RNF220 [HTRIdb; PMID 20610535]
E2F4 (Transcription factor E2F4) regulates transcription of RNF220 [HTRIdb; PMID 17531812]
TAL1 (T-cell acute lymphocytic leukemia protein 1) regulates transcription of RNF220 [PAZAR, ReMap, DoRothEA confidence B; PMID 21795385]
Binding partners, no direction known: UBE2E3 [HINT, IntAct, SPIKE; PMID 33961781, 19549727]; USP7 [HPRD, Lit-BM-17, SPIKE; PMID 16713569, 19615732, 25266658]

Intercellular roles and location: intracellular